Organism: Nitrobacter hamburgensis (strain DSM 10229 / NCIMB 13809 / X14)

Sub-pathway: L-isoleucine from 2-oxobutanoate
Step 2 of 4: Ketol-acid reductoisomerase (NADP(+)), gene ilvC (Nham_2720), UniProt Q1QJU8, EC 1.1.1.86
  (2R)-2,3-dihydroxy-3-methylbutanoate + NADP(+) = (2S)-2-acetolactate + NADPH + H(+) [RHEA:22068]
  (2R,3R)-2,3-dihydroxy-3-methylpentanoate + NADP(+) = (S)-2-ethyl-2-hydroxy-3-oxobutanoate + NADPH + H(+) [RHEA:13493]
  Cofactors: Mg(2+)
  Function: Involved in the biosynthesis of branched-chain amino acids (BCAA). Catalyzes an alkyl-migration followed by a ketol-acid reduction of (S)-2-acetolactate (S2AL) to yield (R)-2,3-dihydroxy-isovalerate. In the isomerase reaction, S2AL is rearranged via a Mg-dependent methyl migration to produce 3-hydroxy-3-methyl-2-ketobutyrate (HMKB). In the reductase reaction, this 2-ketoacid undergoes a metal-dependent reduction by NADPH to yield (R)-2,3-dihydroxy-isovalerate.
  Evidence for the pathway: by sequence model
Step 3 of 4: Dihydroxy-acid dehydratase, gene ilvD (Nham_0169), UniProt Q1QRS7, EC 4.2.1.9
  (2R)-2,3-dihydroxy-3-methylbutanoate => 3-methyl-2-oxobutanoate + H2O [RHEA:24809]
  (2R,3R)-2,3-dihydroxy-3-methylpentanoate => (S)-3-methyl-2-oxopentanoate + H2O [RHEA:27694]
  Cofactors: [2Fe-2S] cluster, Mg(2+)
  Function: Functions in the biosynthesis of branched-chain amino acids. Catalyzes the dehydration of (2R,3R)-2,3-dihydroxy-3-methylpentanoate (2,3-dihydroxy-3-methylvalerate) into 2-oxo-3-methylpentanoate (2-oxo-3-methylvalerate) and of (2R)-2,3-dihydroxy-3-methylbutanoate (2,3-dihydroxyisovalerate) into 2-oxo-3-methylbutanoate (2-oxoisovalerate), the penultimate precursor to L-isoleucine and L-valine, respectively.
  Evidence for the pathway: by sequence model

Pathway: L-isoleucine biosynthesis (amino-acid biosynthesis) in Nitrobacter hamburgensis (strain DSM 10229 / NCIMB 13809 / X14).
